One subsystem of iCstr1115FB23 (BioModels MODEL2304270002), a genome-scale metabolic model of Corynebacterium striatum: 7 reactions and 11 genes.

reaction | equation | compartment | EC | gene rule | PMID
Alanyl aminopeptidase (cys-gly) | Cys Gly + H2O → L-Cysteine + Glycine | default | 3.4.11.1, 3.4.11.2, 3.4.11.23, 3.4.13.-, 3.4.13.18 | pepN [I6I72_10350] or I6I72_RS11485 [I6I72_11485] or I6I72_RS13265 [I6I72_13265] or (map [I6I72_04690] and I6I72_RS05620 [I6I72_05620]) | -
Phosphogluconate dehydrogenase | 6-Phospho-D-gluconate + NADP+ → CO2 + NADPH + D-Ribulose 5-phosphate | default | 1.1.1.351, 1.1.1.44 | gndA [I6I72_00305] | -
Glutathione hydralase (periplasmic) | Reduced glutathione + H2O → Cys Gly + L-Glutamate | default | 3.4.19.13 | - | -
Isocitrate dehydrogenase (NADP) | Isocitrate + NADP+ ⇌ 2-Oxoglutarate + CO2 + NADPH | default | 1.1.1.42 | I6I72_RS04220 [I6I72_04220] or I6I72_RS04195 [I6I72_04195] | -
Ornithine Decarboxylase | H+ + Ornithine → CO2 + Putrescine | default | 4.1.1.17 | I6I72_RS04995 [I6I72_04995] | -
Glutathione oxidoreductase | Oxidized glutathione + H+ + NADPH ⇌ 2 Reduced glutathione + NADP+ | default | 1.8.1.7 | mtr [I6I72_12250] | -
Glutathione peridoxase | 2 Reduced glutathione + Hydrogen peroxide → Oxidized glutathione + 2 H2O | default | 1.11.1.9 | I6I72_RS12615 [I6I72_12615] | -

Subsystem: Glutathione metabolism